AKT(PKB)-FOXO signaling ( Insulin receptor signaling )

Organism: Homo sapiens
Source: INOH (Pathway Commons 12) IEV_0001709

PMID: 17373657, 16847462

Contains the pathways:
- Gene expression by FOXO ( Insulin receptor signaling )
- Negative regulation of gene expression ( Insulin receptor signaling )

Genes (sub-pathways included) (10): AKT1, AKT2, AKT3, FOXO1, FOXO3, FOXO4, FOXO6, IGS_0000040, IGS_0000056, IMR_0100839
Drosophila melanogaster genes: Akt, foxo
Caenorhabditis elegans genes: akt-1, daf-16